# D-Arginine + Acceptor <=> Iminoarginine + Reduced acceptor
KEGG reaction R11016

[Equation]
D-Arginine + Acceptor <=> Iminoarginine + Reduced acceptor

[Compounds]
- Acceptor (C00028)
- Reduced acceptor (C00030)
- D-Arginine (C00792, C6H14N4O2)
- Iminoarginine (C21026, C6H12N4O2)

[Substrate-product pairs]
- D-Arginine / Iminoarginine (RC02566)

[Enzymes]
- D-arginine dehydrogenase (EC 1.4.99.6)

[Comment]
- the first step of two-step reaction (see R11018, R11016+R11017)

[Cross-references]
- RHEA: 43583
